# Pebp1, phosphatidylethanolamine binding protein 1 (Rattus norvegicus)

Lipid-related gene in the LIPID MAPS Proteome Database (LMP012607). Gene ID 29542. UniProt P31044.

Synonyms: Pbp; HCNP; Rkip;
Map Location: 12q16
Summary: lipid binding protein; enhances acetylcholine synthesis in medial septal regions; human homolog (RKIP) has been shown to inhibit MEK- and ERK- signalling pathways [RGD, Feb 2006]
Function: Binds ATP, opioids and phosphatidylethanolamine. Has lower affinity for phosphatidylinositol and phosphatidylcholine. Serine protease inhibitor which inhibits thrombin, neuropsin and chymotrypsin but not trypsin, tissue type plasminogen activator and elastase (By similarity). Inhibits the kinase activity of RAF1 by inhibiting its activation and by dissociating the RAF1/MEK complex and acting as a competitive inhibitor of MEK phosphorylation (By similarity)
Function: HCNP may be involved in the function of the presynaptic cholinergic neurons of the central nervous system. HCNP increases the production of choline acetyltransferase but not acetylcholinesterase. Seems to be mediated by a specific receptor.
Similarity: Belongs to the phosphatidylethanolamine-binding protein family
Subcellular Location: Cytoplasm. Membrane; Peripheral membrane protein.
Subunit: Has a tendency to form dimers by disulfide cross-linking. Interacts with RAF1 and this interaction is enhanced if RAF1 is phosphorylated on residues 'Ser-338', 'Ser-339', 'Tyr-340' and 'Tyr-341'. Interacts with ALOX15; in response to IL13/interleukin- 13, prevents the interaction of PEBP1 with RAF1 to activate the ERK signaling cascade (By similarity)
Tissue Specificity: Major component of epididymal secretions and sperm plasma membranes. It is present in cytosols from a variety of other tissues. Highly expressed in brain.
GO function: ATP binding (IDA); kinase binding (IPI); lipid binding (TAS); mitogen-activated protein kinase binding (IDA); protein kinase binding (IPI); receptor binding (IDA); serine-type endopeptidase inhibitor activity (IEA)
GO process: MAPK cascade (IDA); aging (IEP); brain development (IEP); eating behavior (IEP); negative regulation of MAPK cascade (IMP); negative regulation of protein phosphorylation (IMP); positive regulation of acetylcholine metabolic process (IDA); positive regulation of cAMP-mediated signaling (IMP); positive regulation of mitosis (IMP); regulation of neurotransmitter levels (IDA); regulation of the force of heart contraction (IDA); response to activity (IEP); response to cAMP (IEP); response to calcium ion (IEP); response to corticosterone (IEP); response to drug (IEP); response to electrical stimulus (IEP); response to ethanol (IEP); response to heat (IEP); response to organic cyclic compound (IEP); response to organic substance (IEP); response to organonitrogen compound (IEP); response to oxidative stress (IEP); response to toxic substance (IEP); response to wounding (IEP); sperm capacitation (IEA); spermatid development (IEP)
GO component: Golgi apparatus (IDA); apical part of cell (IDA); axon terminus (IDA); cell surface (IDA); cytoplasm (IDA); extracellular space (IDA); mitochondrial outer membrane (IDA); mitochondrion (IDA); neuron projection (IDA); neuronal cell body (IDA); rough endoplasmic reticulum (IDA); synaptic vesicle (IDA)
Domains: Phosphatidylethanolamine-binding protein PEBP; Phosphatidylethanolamine-binding, conserved site